Differentially phosphorylated protein Pathway enrichment analysis
Phosphoproteomics to Characterize Host Response During H3N2 Canine Influenza Virus Infection of Dog Lung. Yongbo Liu, et al. Front Vet Sci. 2020;7:585071. PMC7744373, F5

Differentially phosphorylated protein Pathway enrichment analysis. KEGG is the main public database about Pathway. Through Pathway analysis, the most important biochemical metabolic pathways and signal transduction pathways involved in protein can be determined. (A) Actin cytoskeleton pathway. (B) Focal adhesion pathway.

Text mining of the figure suggests these Homo sapiens genes: INS, F2, APC, RHO, PXN, VCL, VASP, ILK, PTEN, CRK, SHE, BAD
